An enzyme

Reaction:
2-hydroxycyclohexan-1-one + NADPH + H+ + O2 = 6-hydroxyhexan-6-olide + NADP+ + H2O

Reactions in KEGG:
2-Hydroxycyclohexan-1-one + Oxygen + NADPH + H+ <=> 6-Hydroxyhexan-6-olide + NADP+ + H2O (R03281)

Substrates:
2-hydroxycyclohexan-1-one; NADPH; H+; O2

Products:
6-hydroxyhexan-6-olide; NADP+; H2O

Pathways:
Caprolactam degradation (map00930)

This enzyme is 2-hydroxycyclohexanone 2-monooxygenase.
EC 1.14.13.66
Class: Oxidoreductases > Acting on paired donors, with incorporation or reduction of molecular oxygen > With NADH or NADPH as one donor, and incorporation of one atom of oxygen into the other donor
Systematic name: 2-hydroxycyclohexan-1-one,NADPH:oxygen 2-oxidoreductase (1,2-lactonizing)

Comment:
The product decomposes spontaneously to 6-oxohexanoic acid (adipic semialdehyde).

History:
EC 1.14.13.66 created 1978 as EC 1.14.12.6, transferred 1999 to EC 1.14.13.66

References:
Davey JF and Trudgill PW. The metabolism of trans-cyclohexan-1,2-diol by an Acinetobacter species. Eur J Biochem 74:115-27 (1977) PMID:856571
